PTCH2
Organism: Homo sapiens
Protein name: Protein patched homolog 2

Ligands in cell-cell communication lists:
1. IHH (Indian hedgehog protein): listed by Baccin 2019 (via LIANA), CellTalkDB, Cellinker (via LIANA), ConnectomeDB2025, EMBRACE (via LIANA), ICELLNET (via LIANA), ICELLNET v2, LRdb, NicheNet v1, NicheNet v2, OmniPath ligrecextra, Qiao 2014, Ramilowski 2015, connectomeDB2020, iTALK; secreted ligand; inferred from the human pair; literature supported; predicted; stimulation; PMID 29274272, 9811851, 23331499
2. DHH (Desert hedgehog protein): listed by Baccin 2019 (via LIANA), CellTalkDB, Cellinker (via LIANA), ConnectomeDB2025, EMBRACE (via LIANA), HPMR (via LIANA), LRdb, NicheNet v1, NicheNet v2, OmniPath ligrecextra, Ramilowski 2015, connectomeDB2020, iTALK; secreted ligand; inferred from the human pair; literature supported; stimulation; PMID 9811851, 11331587, 23331499
3. SHH (Sonic hedgehog protein): listed by Baccin 2019 (via LIANA), CellTalkDB, Cellinker (via LIANA), ConnectomeDB2025, EMBRACE (via LIANA), LRdb, NicheNet v1, NicheNet v2, OmniPath ligrecextra, Qiao 2014, Ramilowski 2015, connectomeDB2020, iTALK; secreted ligand; inferred from the human pair; literature supported; predicted; stimulation; PMID 9811851, 23331499
4. BOC (Brother of CDO): listed by NicheNet v2
5. ITGB1 (Integrin beta-1): listed by NicheNet v1; predicted
6. ITGB2 (Integrin beta-2): listed by NicheNet v1; predicted
7. ITGB7 (Integrin beta-7): listed by NicheNet v1; predicted
8. NTN1 (Netrin-1): listed by NicheNet v1; predicted
9. NTN3 (Netrin-3): listed by NicheNet v1; predicted